PARD3
Type: protein
Organism: Homo sapiens
Identifier: Q8TEW0
Protein name: Partitioning defective 3 homolog

Curated causal relations that act on it:
SDC4 (Syndecan-4) up-regulates the activity of PARD3 by binding.
  Evidence (PMID 33810568; Homo sapiens): Recent works identified PAR-3 as a syndecan-4-binding protein and the syndecan-4/PAR-3 signaling complex participates in Thy-1/CD90-induced focal adhesion disassembly in mesenchymal cells [132].

AURKA (Aurora kinase A) up-regulates PARD3 by phosphorylation at Ser962 (SSRSGREsVSTASDQ).
  Evidence (PMID 19812038; Homo sapiens, neuron): Aurora a interacts directly with the atypical protein kinase c binding domain of par3 and phosphorylates it at serine 962. The phosphorylation of par3 at serine 962 contributes to its function in the establishment of neuronal polarity.

MARK2 (Serine/threonine-protein kinase MARK2) up-regulates PARD3 by phosphorylation at Ser873 (VDDQKAGsPSRDVGP).
  Evidence (PMID 22883624; Homo sapiens): Gab1 brings par1 and par3 into a transient complex, stimulating par3 phosphorylation by par1

PRKCZ (Protein kinase C zeta type) up-regulates PARD3 by phosphorylation at Ser827 (REGFGRQsMSEKRTK).
  Evidence (PMID 12390250; Homo sapiens): These results imply that serine 827 in the apkc binding site of par-3 is a target of apkc and that the regulated interaction between a protein kinase, apkc, and its substrate, par-3, plays an essential role in the establishment of cell polarity